MNXR165244: reaction in the MetaNetX namespace

Reaction: H(+) (MNXM1) + a phosphatidylethanolamine (MNXM734020) + glycerol (MNXM89612) = ethanolamine (MNXM218) + phosphatidylglycerol 12:0 (MNXM730279)
Mass and charge balanced.
Compounds:
- H(+) (MNXM1; mnx:PROTON), H, charge 1, SMILES [H+]
- a phosphatidylethanolamine (MNXM734020; metacycM:L-1-PHOSPHATIDYL-ETHANOLAMINE), C7H12NO8P*2, charge 0, SMILES [*]C(=O)OC[C@H](COP(=O)([O-])OCC[NH3+])OC([*])=O
- glycerol (MNXM89612; chebi:17754), C3H8O3, charge 0, SMILES OCC(O)CO
- ethanolamine (MNXM218; chebi:57603), C2H8NO, charge 1, SMILES [NH3+]CCO
- phosphatidylglycerol 12:0 (MNXM730279; chebi:73879), C8H13O10P*2, charge 0, SMILES [*]C(=O)OC[C@H](COP(=O)(O)OC[C@@H](O)CO)OC([*])=O

The same reaction in each source database:
- MetaCyc RXN0-7272: a phosphatidylethanolamine + glycerol => a phosphatidylglycerol + ethanolamine
